RHEA:24212: hydroxyethylthiazole kinase (part 1 of 2)

Enzyme classification: EC 2.7.1.50, hydroxyethylthiazole kinase
Equation: 5-(2-hydroxyethyl)-4-methylthiazole + ATP = 4-methyl-5-(2-phosphooxyethyl)-thiazole + ADP + H(+)
Left side:
- 5-(2-hydroxyethyl)-4-methylthiazole: CHEBI:17957; formula C6H9NOS, charge 0; SMILES Cc1ncsc1CCO
- ATP [ATP(4−)]: CHEBI:30616; formula C10H12N5O13P3, charge -4; SMILES Nc1ncnc2c1ncn2[C@@H]1O[C@H](COP(=O)([O-])OP(=O)([O-])OP(=O)([O-])[O-])[C@@H](O)[C@H]1O
Right side:
- 4-methyl-5-(2-phosphooxyethyl)-thiazole [4-methyl-5-(2-phosphonatooxyethyl)thiazole(2−)]: CHEBI:58296; formula C6H8NO4PS, charge -2; SMILES Cc1ncsc1CCOP(=O)([O-])[O-]
- ADP [ADP(3−)]: CHEBI:456216; formula C10H12N5O10P2, charge -3; SMILES Nc1ncnc2c1ncn2[C@@H]1O[C@H](COP(=O)([O-])OP(=O)([O-])[O-])[C@@H](O)[C@H]1O
- H(+) [hydron]: CHEBI:15378; formula H, charge 1; SMILES [H+]
Reaction SMILES (left to right): CC1=C(CCO)SC=N1.NC1=NC=NC2=C1N=CN2[C@@H]1O[C@H](COP(=O)([O-])OP(=O)([O-])OP(=O)([O-])[O-])[C@@H](O)[C@H]1O>>CC1=C(CCOP(=O)([O-])[O-])SC=N1.NC1=NC=NC2=C1N=CN2[C@@H]1O[C@H](COP(=O)([O-])OP(=O)([O-])[O-])[C@@H](O)[C@H]1O.[H+]
Status: approved, chemically balanced.
Gene Ontology function: GO:0004417 hydroxyethylthiazole kinase activity
Cross-references: EcoCyc THIAZOLSYN3-RXN; MetaCyc THIAZOLSYN3-RXN; KEGG R04448

Enzymes curated in Swiss-Prot (320 proteins, 299 organisms):
- Arabidopsis thaliana (Mouse-ear cress): THIM, Hydroxyethylthiazole kinase (Q9LIQ4; experimental; PMID:23816351)
- Bacillus subtilis (strain 168): thiM, Hydroxyethylthiazole kinase (P39593; experimental; PMID:9139923)
- Escherichia coli (strain K12): thiM, Hydroxyethylthiazole kinase (P76423; experimental; PMID:2542220)
- Zea mays (Maize): THIM, Hydroxyethylthiazole kinase (K7VCB9; experimental; PMID:23816351)
- Acinetobacter baumannii (strain AB0057): thiM, Hydroxyethylthiazole kinase (B7IAM8; by sequence model)
- Acinetobacter baumannii (strain AB307-0294): thiM, Hydroxyethylthiazole kinase (B7H160; by sequence model)
- Acinetobacter baumannii (strain ACICU): thiM, Hydroxyethylthiazole kinase (B2HTR5; by sequence model)
- Acinetobacter baumannii (strain ATCC 17978 / DSM 105126 / CIP 53.77 / LMG 1025 / NCDC KC755 / 5377): thiM, Hydroxyethylthiazole kinase (A3M6H8; by sequence model)
- Acinetobacter baumannii (strain AYE): thiM, Hydroxyethylthiazole kinase (B0V782; by sequence model)
- Acinetobacter baumannii (strain SDF): thiM, Hydroxyethylthiazole kinase (B0VM84; by sequence model)
- Acinetobacter baylyi (strain ATCC 33305 / BD413 / ADP1): thiM, Hydroxyethylthiazole kinase (Q6FAS9; by sequence model)
- Actinobacillus succinogenes (strain ATCC 55618 / DSM 22257 / CCUG 43843 / 130Z): thiM, Hydroxyethylthiazole kinase (A6VPG7; by sequence model)
- Agrobacterium fabrum (strain C58 / ATCC 33970) (Agrobacterium tumefaciens (strain C58)): thiM, Probable hydroxyethylthiazole kinase (Q8UAS9)
- Akkermansia muciniphila (strain ATCC BAA-835 / DSM 22959 / JCM 33894 / BCRC 81048 / CCUG 64013 / CIP 107961 / Muc): thiM, Hydroxyethylthiazole kinase (B2UP55; by sequence model)
- Albidiferax ferrireducens (strain ATCC BAA-621 / DSM 15236 / T118) (Rhodoferax ferrireducens): thiM, Hydroxyethylthiazole kinase (Q21VL4; by sequence model)
- Aliivibrio fischeri (strain ATCC 700601 / ES114) (Vibrio fischeri): thiM, Hydroxyethylthiazole kinase (Q5E0Q5; by sequence model)
- Aliivibrio fischeri (strain MJ11) (Vibrio fischeri): thiM, Hydroxyethylthiazole kinase (B5ET96; by sequence model)
- Aliivibrio salmonicida (strain LFI1238) (Vibrio salmonicida (strain LFI1238)): thiM, Hydroxyethylthiazole kinase (B6ERB4; by sequence model)
- Alkaliphilus metalliredigens (strain QYMF): thiM, Hydroxyethylthiazole kinase (A6TMN6; by sequence model)
- Alkaliphilus oremlandii (strain OhILAs) (Clostridium oremlandii (strain OhILAs)): thiM, Hydroxyethylthiazole kinase (A8MK93; by sequence model)
- Anoxybacillus flavithermus (strain DSM 21510 / WK1): thiM, Hydroxyethylthiazole kinase (B7GKQ7; by sequence model)
- Archaeoglobus fulgidus (strain ATCC 49558 / DSM 4304 / JCM 9628 / NBRC 100126 / VC-16): thiM, Hydroxyethylthiazole kinase (O28204; by sequence model)
- Bacillus anthracis: thiM, Hydroxyethylthiazole kinase (Q81Z96; by sequence model)
- Bacillus anthracis (strain A0248): thiM, Hydroxyethylthiazole kinase (C3PBW0; by sequence model)
- Bacillus anthracis (strain CDC 684 / NRRL 3495): thiM, Hydroxyethylthiazole kinase (C3L626; by sequence model)
- Bacillus cereus (strain 03BB102): thiM, Hydroxyethylthiazole kinase (C1EVE5; by sequence model)
- Bacillus cereus (strain AH187): thiM, Hydroxyethylthiazole kinase (B7HT69; by sequence model)
- Bacillus cereus (strain AH820): thiM, Hydroxyethylthiazole kinase (B7JN71; by sequence model)
- Bacillus cereus (strain ATCC 10987 / NRS 248): thiM, Hydroxyethylthiazole kinase (Q73E73; by sequence model)
- Bacillus cereus (strain ATCC 14579 / DSM 31 / CCUG 7414 / JCM 2152 / NBRC 15305 / NCIMB 9373 / NCTC 2599 / NRRL B-3711): thiM, Hydroxyethylthiazole kinase (Q81IG9; by sequence model)
- Bacillus cereus (strain B4264): thiM, Hydroxyethylthiazole kinase (B7H7H4; by sequence model)
- Bacillus cereus (strain G9842): thiM, Hydroxyethylthiazole kinase (B7IVS8; by sequence model)
- Bacillus cereus (strain Q1): thiM, Hydroxyethylthiazole kinase (B9J2L4; by sequence model)
- Bacillus cereus (strain ZK / E33L): thiM, Hydroxyethylthiazole kinase (Q63GK4; by sequence model)
- Bacillus cytotoxicus (strain DSM 22905 / CIP 110041 / 391-98 / NVH 391-98): thiM, Hydroxyethylthiazole kinase (A7GKR3; by sequence model)
- Bacillus licheniformis (strain ATCC 14580 / DSM 13 / JCM 2505 / CCUG 7422 / NBRC 12200 / NCIMB 9375 / NCTC 10341 / NRRL NRS-1264 / Gibson 46): thiM, Hydroxyethylthiazole kinase (Q65DJ9; by sequence model)
- Bacillus mycoides (strain KBAB4) (Bacillus weihenstephanensis): thiM, Hydroxyethylthiazole kinase (A9VRN3; by sequence model)
- Bacillus pumilus (strain SAFR-032): thiM, Hydroxyethylthiazole kinase (A8FIR7; by sequence model)
- Bacillus thuringiensis (strain Al Hakam): thiM, Hydroxyethylthiazole kinase (A0R980; by sequence model)
- Bacillus thuringiensis subsp. konkukian (strain 97-27): thiM, Hydroxyethylthiazole kinase (Q6HP18; by sequence model)
- Bacillus velezensis (strain DSM 23117 / BGSC 10A6 / LMG 26770 / FZB42) (Bacillus amyloliquefaciens subsp. plantarum): thiM, Hydroxyethylthiazole kinase (A7ZA59; by sequence model)
- Bifidobacterium adolescentis (strain ATCC 15703 / DSM 20083 / NCTC 11814 / E194a): thiM, Hydroxyethylthiazole kinase (A1A2J2; by sequence model)
- Bifidobacterium animalis subsp. lactis (strain AD011): thiM, Hydroxyethylthiazole kinase (B8DSX7; by sequence model)
- Bifidobacterium longum (strain DJO10A): thiM, Hydroxyethylthiazole kinase (B3DQ80; by sequence model)
- Bifidobacterium longum (strain NCC 2705): thiM, Hydroxyethylthiazole kinase (Q8G7X0; by sequence model)
- Bifidobacterium longum subsp. infantis (strain ATCC 15697 / DSM 20088 / JCM 1222 / NCTC 11817 / S12): thiM, Hydroxyethylthiazole kinase (B7GQ20; by sequence model)
- Brachyspira hyodysenteriae (strain ATCC 49526 / WA1): thiM, Hydroxyethylthiazole kinase (C0QWJ2; by sequence model)
- Brevibacillus brevis (strain 47 / JCM 6285 / NBRC 100599): thiM, Hydroxyethylthiazole kinase (C0ZGJ5; by sequence model)
- Burkholderia pseudomallei (strain 1106a): thiM, Hydroxyethylthiazole kinase (A3P5E2; by sequence model)
- Burkholderia pseudomallei (strain 1710b): thiM, Hydroxyethylthiazole kinase (Q3JME7; by sequence model)
- Burkholderia pseudomallei (strain 668): thiM, Hydroxyethylthiazole kinase (A3NJS6; by sequence model)
- Burkholderia pseudomallei (strain K96243): thiM, Hydroxyethylthiazole kinase (Q63L73; by sequence model)
- Burkholderia thailandensis (strain ATCC 700388 / DSM 13276 / CCUG 48851 / CIP 106301 / E264): thiM, Hydroxyethylthiazole kinase (Q2T5T2; by sequence model)
- Caldanaerobacter subterraneus subsp. tengcongensis (strain DSM 15242 / JCM 11007 / NBRC 100824 / MB4) (Thermoanaerobacter tengcongensis): thiM, Hydroxyethylthiazole kinase (Q8R807; by sequence model)
- Caldivirga maquilingensis (strain ATCC 700844 / DSM 13496 / JCM 10307 / IC-167): thiM, Hydroxyethylthiazole kinase (A8M9N5; by sequence model)
- Campylobacter lari (strain RM2100 / D67 / ATCC BAA-1060): thiM, Hydroxyethylthiazole kinase (B9KD06; by sequence model)
- Carboxydothermus hydrogenoformans (strain ATCC BAA-161 / DSM 6008 / Z-2901): thiM, Hydroxyethylthiazole kinase (Q3AE32; by sequence model)
- Cereibacter sphaeroides (strain ATCC 17023 / DSM 158 / JCM 6121 / CCUG 31486 / LMG 2827 / NBRC 12203 / NCIMB 8253 / ATH 2.4.1.) (Rhodobacter sphaeroides): thiM, Hydroxyethylthiazole kinase (Q3J061; by sequence model)
- Cereibacter sphaeroides (strain ATCC 17025 / ATH 2.4.3) (Rhodobacter sphaeroides): thiM, Hydroxyethylthiazole kinase (A4WQ25; by sequence model)
- Cereibacter sphaeroides (strain ATCC 17029 / ATH 2.4.9) (Rhodobacter sphaeroides): thiM, Hydroxyethylthiazole kinase (A3PM38; by sequence model)
- Cereibacter sphaeroides (strain KD131 / KCTC 12085) (Rhodobacter sphaeroides): thiM, Hydroxyethylthiazole kinase (B9KL69; by sequence model)
- Chlamydia abortus (strain DSM 27085 / S26/3) (Chlamydophila abortus): thiM, Hydroxyethylthiazole kinase (Q5L6R4; by sequence model)
- Chlamydia caviae (strain ATCC VR-813 / DSM 19441 / 03DC25 / GPIC) (Chlamydophila caviae): thiM, Hydroxyethylthiazole kinase (Q824E8; by sequence model)
- Chlamydia felis (strain Fe/C-56) (Chlamydophila felis): thiM, Hydroxyethylthiazole kinase (Q253G3; by sequence model)
- Chloroflexus aggregans (strain MD-66 / DSM 9485): thiM, Hydroxyethylthiazole kinase (B8G7I8; by sequence model)
- Chloroflexus aurantiacus (strain ATCC 29364 / DSM 637 / Y-400-fl): thiM, Hydroxyethylthiazole kinase (B9LIA5; by sequence model)
- Chloroflexus aurantiacus (strain ATCC 29366 / DSM 635 / J-10-fl): thiM, Hydroxyethylthiazole kinase (A9WDL9; by sequence model)
- Chloroherpeton thalassium (strain ATCC 35110 / GB-78): thiM, Hydroxyethylthiazole kinase (B3QT42; by sequence model)
- Citrobacter koseri (strain ATCC BAA-895 / CDC 4225-83 / SGSC4696): thiM, Hydroxyethylthiazole kinase (A8AEC1; by sequence model)
- Clavibacter michiganensis subsp. michiganensis (strain NCPPB 382): thiM, Hydroxyethylthiazole kinase (A5CSW0; by sequence model)
- Clavibacter sepedonicus (Clavibacter michiganensis subsp. sepedonicus): thiM, Hydroxyethylthiazole kinase (B0RGG4; by sequence model)
- Clostridioides difficile (strain 630) (Peptoclostridium difficile): thiM, Hydroxyethylthiazole kinase (Q186F4; by sequence model)
- Clostridium acetobutylicum (strain ATCC 824 / DSM 792 / JCM 1419 / IAM 19013 / LMG 5710 / NBRC 13948 / NRRL B-527 / VKM B-1787 / 2291 / W): thiM, Hydroxyethylthiazole kinase (Q97EL4; by sequence model)
- Clostridium beijerinckii (strain ATCC 51743 / NCIMB 8052) (Clostridium acetobutylicum): thiM, Hydroxyethylthiazole kinase (A6M1W7; by sequence model)
- Clostridium botulinum (strain 657 / Type Ba4): thiM2, Hydroxyethylthiazole kinase 2 (C3KZ28; by sequence model); thiM1, Hydroxyethylthiazole kinase 1 (C3L062; by sequence model)
- Clostridium botulinum (strain ATCC 19397 / Type A): thiM1, Hydroxyethylthiazole kinase 1 (A7FPT1; by sequence model); thiM2, Hydroxyethylthiazole kinase 2 (A7FVR9; by sequence model)
- Clostridium botulinum (strain Alaska E43 / Type E3): thiM, Hydroxyethylthiazole kinase (B2UY66; by sequence model)
- Clostridium botulinum (strain Eklund 17B / Type B): thiM, Hydroxyethylthiazole kinase (B2TQ14; by sequence model)
- Clostridium botulinum (strain Hall / ATCC 3502 / NCTC 13319 / Type A): thiM1, Hydroxyethylthiazole kinase 1 (A5HYZ4; by sequence model); thiM2, Hydroxyethylthiazole kinase 2 (A5I421; by sequence model)
- Clostridium botulinum (strain Kyoto / Type A2): thiM2, Hydroxyethylthiazole kinase 2 (C1FR28; by sequence model); thiM1, Hydroxyethylthiazole kinase 1 (C1FSC2; by sequence model)
- Clostridium botulinum (strain Langeland / NCTC 10281 / Type F): thiM1, Hydroxyethylthiazole kinase 1 (A7GAL1; by sequence model); thiM2, Hydroxyethylthiazole kinase 2 (A7GFJ3; by sequence model)
- Clostridium botulinum (strain Loch Maree / Type A3): thiM2, Hydroxyethylthiazole kinase 2 (B1KV13; by sequence model); thiM1, Hydroxyethylthiazole kinase 1 (B1KW01; by sequence model)
- Clostridium botulinum (strain Okra / Type B1): thiM1, Hydroxyethylthiazole kinase 1 (B1IEG7; by sequence model); thiM2, Hydroxyethylthiazole kinase 2 (B1IHH3; by sequence model)
- Clostridium kluyveri (strain ATCC 8527 / DSM 555 / NBRC 12016 / NCIMB 10680 / K1): thiM, Hydroxyethylthiazole kinase (A5N1D3; by sequence model)
- Clostridium kluyveri (strain NBRC 12016): thiM, Hydroxyethylthiazole kinase (B9E564; by sequence model)
- Clostridium novyi (strain NT): thiM, Hydroxyethylthiazole kinase (A0Q299; by sequence model)
- Clostridium perfringens (strain 13 / Type A): thiM, Hydroxyethylthiazole kinase (Q8XKQ7; by sequence model)
- Clostridium perfringens (strain ATCC 13124 / DSM 756 / JCM 1290 / NCIMB 6125 / NCTC 8237 / Type A): thiM, Hydroxyethylthiazole kinase (Q0TQV3; by sequence model)
- Clostridium perfringens (strain SM101 / Type A): thiM, Hydroxyethylthiazole kinase (Q0STA0; by sequence model)
- Clostridium tetani (strain Massachusetts / E88): thiM, Hydroxyethylthiazole kinase (Q893Q9; by sequence model)
- Coprothermobacter proteolyticus (strain ATCC 35245 / DSM 5265 / OCM 4 / BT): thiM, Hydroxyethylthiazole kinase (B5Y6I0; by sequence model)
- Corynebacterium efficiens (strain DSM 44549 / YS-314 / AJ 12310 / JCM 11189 / NBRC 100395): thiM, Hydroxyethylthiazole kinase (Q8FTH7; by sequence model)
- Corynebacterium glutamicum (strain ATCC 13032 / DSM 20300 / JCM 1318 / BCRC 11384 / CCUG 27702 / LMG 3730 / NBRC 12168 / NCIMB 10025 / NRRL B-2784 / 534): thiM, Hydroxyethylthiazole kinase (Q8NQH0; by sequence model)
- Corynebacterium glutamicum (strain R): thiM, Hydroxyethylthiazole kinase (A4QE51; by sequence model)
- Cronobacter sakazakii (strain ATCC BAA-894) (Enterobacter sakazakii): thiM, Hydroxyethylthiazole kinase (A7MHJ8; by sequence model)
- Cutibacterium acnes (strain DSM 16379 / KPA171202) (Propionibacterium acnes): thiM, Hydroxyethylthiazole kinase (Q6A9C5; by sequence model)
- Desulfatibacillum aliphaticivorans: thiM, Hydroxyethylthiazole kinase (B8FJW2; by sequence model)
- Desulfitobacterium hafniense (strain DSM 10664 / DCB-2): thiM, Hydroxyethylthiazole kinase (B8FUD3; by sequence model)
- Desulfitobacterium hafniense (strain Y51): thiM, Hydroxyethylthiazole kinase (Q24XQ1; by sequence model)
- Desulforamulus reducens (strain ATCC BAA-1160 / DSM 100696 / MI-1) (Desulfotomaculum reducens): thiM, Hydroxyethylthiazole kinase (A4J233; by sequence model)
- Desulforapulum autotrophicum (strain ATCC 43914 / DSM 3382 / VKM B-1955 / HRM2) (Desulfobacterium autotrophicum): thiM, Hydroxyethylthiazole kinase (C0QAT7; by sequence model)
- Desulforudis audaxviator (strain MP104C): thiM, Hydroxyethylthiazole kinase (B1I1S3; by sequence model)
- Desulfosudis oleivorans (strain DSM 6200 / JCM 39069 / Hxd3) (Desulfococcus oleovorans): thiM, Hydroxyethylthiazole kinase (A8ZV98; by sequence model)
- Desulfotalea psychrophila (strain LSv54 / DSM 12343): thiM, Hydroxyethylthiazole kinase (Q6AQZ6; by sequence model)
- Desulfovibrio desulfuricans (strain ATCC 27774 / DSM 6949 / MB): thiM, Hydroxyethylthiazole kinase (B8J4C1; by sequence model)
- Dichelobacter nodosus (strain VCS1703A): thiM, Hydroxyethylthiazole kinase (A5EY60; by sequence model)
- Enterobacter sp. (strain 638): thiM, Hydroxyethylthiazole kinase (A4WCE6; by sequence model)
- Enterococcus faecalis (strain ATCC 700802 / V583): thiM, Hydroxyethylthiazole kinase (Q830K4; by sequence model)
- Escherichia coli (strain 55989 / EAEC): thiM, Hydroxyethylthiazole kinase (B7L9X5; by sequence model)
- Escherichia coli (strain ATCC 8739 / DSM 1576 / NBRC 3972 / NCIMB 8545 / WDCM 00012 / Crooks): thiM, Hydroxyethylthiazole kinase (B1IYX7; by sequence model)
- Escherichia coli (strain K12 / DH10B): thiM, Hydroxyethylthiazole kinase (B1X7J5; by sequence model)
- Escherichia coli (strain K12 / MC4100 / BW2952): thiM, Hydroxyethylthiazole kinase (C4ZSI8; by sequence model)
- Escherichia coli (strain SE11): thiM, Hydroxyethylthiazole kinase (B6HYU5; by sequence model)
- Escherichia coli (strain SMS-3-5 / SECEC): thiM, Hydroxyethylthiazole kinase (B1LN84; by sequence model)
- Escherichia coli (strain UTI89 / UPEC): thiM, Hydroxyethylthiazole kinase (Q1R9W8; by sequence model)
- Escherichia coli O127:H6 (strain E2348/69 / EPEC): thiM, Hydroxyethylthiazole kinase (B7UFC1; by sequence model)
- Escherichia coli O139:H28 (strain E24377A / ETEC): thiM, Hydroxyethylthiazole kinase (A7ZNS3; by sequence model)
- Escherichia coli O157:H7: thiM, Hydroxyethylthiazole kinase (Q8X7G3; by sequence model)
- Escherichia coli O157:H7 (strain EC4115 / EHEC): thiM, Hydroxyethylthiazole kinase (B5YV51; by sequence model)
- Escherichia coli O17:K52:H18 (strain UMN026 / ExPEC): thiM, Hydroxyethylthiazole kinase (B7NCD4; by sequence model)
- Escherichia coli O1:K1 / APEC: thiM, Hydroxyethylthiazole kinase (A1ACX0; by sequence model)
- Escherichia coli O45:K1 (strain S88 / ExPEC): thiM, Hydroxyethylthiazole kinase (B7MEF9; by sequence model)
- Escherichia coli O6:H1 (strain CFT073 / ATCC 700928 / UPEC): thiM, Hydroxyethylthiazole kinase (Q8FFY0; by sequence model)
- Escherichia coli O6:K15:H31 (strain 536 / UPEC): thiM, Hydroxyethylthiazole kinase (Q0TFY8; by sequence model)
- Escherichia coli O7:K1 (strain IAI39 / ExPEC): thiM, Hydroxyethylthiazole kinase (B7NPM9; by sequence model)
- Escherichia coli O8 (strain IAI1): thiM, Hydroxyethylthiazole kinase (B7M485; by sequence model)
- Escherichia coli O81 (strain ED1a): thiM, Hydroxyethylthiazole kinase (B7MWQ4; by sequence model)
- Escherichia coli O9:H4 (strain HS): thiM, Hydroxyethylthiazole kinase (A8A1W9; by sequence model)
- Escherichia fergusonii (strain ATCC 35469 / DSM 13698 / CCUG 18766 / IAM 14443 / JCM 21226 / LMG 7866 / NBRC 102419 / NCTC 12128 / CDC 0568-73): thiM, Hydroxyethylthiazole kinase (B7LV66; by sequence model)
- Exiguobacterium artemiae (strain DSM 17290 / CCUG 55495 / CIP 109462 / JCM 13490 / 255-15) (Exiguobacterium sibiricum): thiM, Hydroxyethylthiazole kinase (B1YJJ2; by sequence model)
- Exiguobacterium sp. (strain ATCC BAA-1283 / AT1b): thiM, Hydroxyethylthiazole kinase (C4KZE2; by sequence model)
- Finegoldia magna (strain ATCC 29328 / DSM 20472 / WAL 2508) (Peptostreptococcus magnus): thiM, Hydroxyethylthiazole kinase (B0S0L6; by sequence model)
- Gemmatimonas aurantiaca (strain DSM 14586 / JCM 11422 / NBRC 100505 / T-27): thiM, Hydroxyethylthiazole kinase (C1AE25; by sequence model)
- Geobacillus kaustophilus (strain HTA426): thiM, Hydroxyethylthiazole kinase (Q5KZU2; by sequence model)
- Geobacillus sp. (strain WCH70): thiM, Hydroxyethylthiazole kinase (C5D2N0; by sequence model)
- Geobacillus thermodenitrificans (strain NG80-2): thiM, Hydroxyethylthiazole kinase (A4IN26; by sequence model)
- Glaesserella parasuis serovar 5 (strain SH0165) (Haemophilus parasuis): thiM, Hydroxyethylthiazole kinase (B8F7P4; by sequence model)
- Granulibacter bethesdensis (strain ATCC BAA-1260 / CGDNIH1): thiM, Hydroxyethylthiazole kinase (Q0BVF4; by sequence model)
- Haemophilus influenzae (strain 86-028NP): thiM, Hydroxyethylthiazole kinase (Q4QNC8; by sequence model)
- Haemophilus influenzae (strain ATCC 51907 / DSM 11121 / KW20 / Rd): thiM, Hydroxyethylthiazole kinase (Q57233; by sequence model)
- Haemophilus influenzae (strain PittEE): thiM, Hydroxyethylthiazole kinase (A5UA73; by sequence model)
- Haemophilus influenzae (strain PittGG): thiM, Hydroxyethylthiazole kinase (A5UGS9; by sequence model)
- Halalkalibacterium halodurans (strain ATCC BAA-125 / DSM 18197 / FERM 7344 / JCM 9153 / C-125) (Bacillus halodurans): thiM, Hydroxyethylthiazole kinase (Q9K7L2; by sequence model)
- Haloquadratum walsbyi (strain DSM 16790 / HBSQ001): thiM, Hydroxyethylthiazole kinase (Q18GX8; by sequence model)
- Helicobacter pylori (strain ATCC 700392 / 26695) (Campylobacter pylori): thiM, Hydroxyethylthiazole kinase (O25516; by sequence model)
- Helicobacter pylori (strain DSM 105292 / G27): thiM, Hydroxyethylthiazole kinase (B5Z7K9; by sequence model)
- Helicobacter pylori (strain HPAG1): thiM, Hydroxyethylthiazole kinase (Q1CT25; by sequence model)
- Helicobacter pylori (strain J99 / ATCC 700824) (Campylobacter pylori J99): thiM, Hydroxyethylthiazole kinase (Q9ZKZ9; by sequence model)
- Helicobacter pylori (strain Shi470): thiM, Hydroxyethylthiazole kinase (B2USY3; by sequence model)
- Herpetosiphon aurantiacus (strain ATCC 23779 / DSM 785 / 114-95): thiM, Hydroxyethylthiazole kinase (A9AZE0; by sequence model)
- Histophilus somni (strain 129Pt) (Haemophilus somnus): thiM, Hydroxyethylthiazole kinase (Q0I129; by sequence model)
- Kineococcus radiotolerans (strain ATCC BAA-149 / DSM 14245 / SRS30216): thiM, Hydroxyethylthiazole kinase (A6W6A1; by sequence model)
- Klebsiella pneumoniae subsp. pneumoniae (strain ATCC 700721 / MGH 78578): thiM, Hydroxyethylthiazole kinase (A6TBJ8; by sequence model)
